MNXR185292: reaction in the MetaNetX namespace

Reaction: diphosphate (MNXM11) + L-tyrosine-S-[NovH protein] (MNXM148321) + AMP (MNXM728294) = ATP (MNXM3) + ACP (MNXM740696) + L-tyrosine (MNXM76)
Not balanced or not checked.

The same reaction in each source database:
- ModelSEED rxn43656: ATP + L-Tyrosine + ACP = PPi + AMP + Tyr-S-NovH
